Pathway schematic of significantly regulated genes in (A) NFKB signalling and (B) MAP kinase signalling
A global transcriptional view of apoptosis in human T-cell activation. Min Wang, et al. BMC Med Genomics. 2008;1:53-53. PMC2600644, F4

Pathway schematic of significantly regulated genes in (A) NF-κB signalling and (B) MAP kinase signalling. Membership was manually determined from the corresponding gene pages in NCBI [] and references therein. The regulation of gene transcription in CD3+ T cells, compared to 0 hour, is denoted by different color (green: downregulation, red: upregulation) at each timepoint in the sequence of 4, 10, 48 and 96 hours.

Candidate Homo sapiens genes, from OCR of the figure and alias matching: TLR1, TNFRSF9, TNFRSF8, TNFRSF10B, TNFRSF1A, TNFRSF10A, EDARADD, TICAM1, TRAF4, TRAF3, TRAF1, TRADD, TRAIP, TRAF3IP2, TRAF6, TRAF5, MAP3K14, MAP3K8, MALT1, TNFAIP3, NFKBIE, NFKBIA, NFKBIL1, NFKB1, RASGRP1, RASGRP2, ADRB2, ADORA2B, CDC42, DUSP5, MBIP, MAP4K1, MAP4K2, DUSP8, MAP3K12, MAP4K4, MAP3K2, MAPK3, MAPK14, DUSP1, MKNK1, MAP2K6, MAPK6, JUN, FOS
